phenolphthalein glucuronide
Oryctolagus cuniculus, Comparative Toxicogenomics Database, MeSH C016651

Interactions in context:
- phenolphthalein glucuronide inhibits the reaction [ABCC2 protein affects the transport of estradiol-17 beta-glucuronide] (PMID 9614209)
